Target: Fatty acid transport protein 1
Class: transporter
Family: SLC27 family of fatty acid transporters
Genes: human SLC27A1; mouse Slc27a1; rat Slc27a1

Ligands:
- compound 5k [PMID: 23528296] (inhibitor, inhibition; pIC50 7.3; human; PMID 23528296)

Rank order of potency: arachidonic acid > palmitic acid > oleic acid > butyric acid|palmitic acid > oleic acid > γ-linolenic acid > octanoic acid (Human)